Relations between molecules in a Homo sapiens pathway from INOH.
These relations were computed from reaction records, so a cited paper may support only one of the underlying steps. Where INOH names a whole class, such as kinases, every member is listed, tested or not.

BMPR1A changes the state of SMAD1 [PMID 8653785, 9136927, 10232991, 10504300, 11100470, 11752631 and 6 more]; SMAD5 [PMID 8653785, 9136927, 9442019, 10504300, 11100470, 11752631 and 6 more]; SMAD9 [PMID 8653785, 9136927, 10814522, 11100470, 11752631, 15871923 and 5 more].
BMPR1B changes the state of SMAD1 [PMID 8653785, 9136927, 9335504, 10232991, 10504300, 11100470 and 28 more]; SMAD5 [PMID 8653785, 9136927, 9442019, 10504300, 11100470, 11752631 and 6 more]; SMAD9 [PMID 8653785, 9136927, 10814522, 11100470, 11752631, 15871923 and 5 more].
BMPR2 changes the state of BMPR1A, BMPR1B [PMID 7644468, 7791754, 11752591, 14687659, 16762360, 18021936].
BMPR1A controls phosphorylation of SMAD1 [PMID 10232991, 10504300, 11752631, 14687659, 15871923, 16123801 and 3 more]; SMAD2, SMAD3 [PMID 11752631, 15871923, 16123801, 16762360, 18021936]; SMAD5 [PMID 9442019, 10504300, 11752631, 15871923, 15975920, 16123801 and 3 more]; SMAD9 [PMID 10814522, 11752631, 15871923, 15975920, 16123801, 16762360 and 2 more].
BMPR1B controls phosphorylation of SMAD1 [PMID 9136927, 9335504, 10232991, 10504300, 11752631, 14687659 and 26 more]; SMAD2 [PMID 8980228, 9136927, 9346908, 9346966, 11043574, 11752631 and 41 more]; SMAD3 [PMID 11752631, 15871923, 16123801, 16762360, 18021936]; SMAD5 [PMID 9442019, 10504300, 11752631, 15871923, 15975920, 16123801 and 3 more]; SMAD9 [PMID 10814522, 11752631, 15871923, 15975920, 16123801, 16762360 and 2 more].
BMPR2 controls phosphorylation of BMPR1A, BMPR1B [PMID 11752591, 14687659, 16762360, 18021936].
Found in complexes with one another: BMP10, BMP15, BMP2, BMP3, BMP4, BMP5, BMP6, BMP7, BMP8B, BMPR1A, BMPR1B, BMPR2, GDF10, GDF11, GDF2, GDF3, GDF5, GDF6, GDF7, GDF9, MSTN [PMID 10232991, 10881198, 11752591, 14687659, 15871923, 16172739].
Found in complexes with one another: BMPR1A, BMPR1B, BMPR2, SMAD1 [PMID 14687659].
Found in complexes with one another: BMPR1A, BMPR1B, BMPR2, SMAD2.
Found in complexes with one another: BMPR1A, BMPR1B, BMPR2, SMAD3.
Found in complexes with one another: BMPR1A, BMPR1B, BMPR2, SMAD5.
Found in complexes with one another: BMPR1A, BMPR1B, BMPR2, SMAD9.
Found in complexes with one another: CREBBP, SMAD1, SMAD4 [PMID 10232991, 10673036, 10775259, 11752591, 14681455, 15871923 and 5 more].
Found in complexes with one another: EP300, SMAD2, SMAD4 [PMID 9389648, 10199400, 10232991, 11752591, 14681455, 15871923 and 7 more].
Found in complexes with one another: MAML1, SMAD3, SMAD4 [PMID 9732876, 10220381, 10575014, 10942775, 11432852, 11752591 and 12 more].
Found in complexes with one another: MAML2, SMAD4, SMAD5 [PMID 11752591, 15871923, 16123801, 17719560].
Found in complexes with one another: MAML3, SMAD4, SMAD9 [PMID 11752591, 15871923, 16123801, 17719560].
Found in complexes with one another: SMAD1, SMAD4, SMARCA4 [PMID 11752591, 16751102, 17719560].
Found in complexes with one another: SMAD1, SMAD4, WT1 [PMID 11752591, 17719560].
Found in complexes with one another: EP300, SMAD1 [PMID 10205054, 10232991, 10673036, 11752591, 17719560].
Found in complexes with one another: MAML1, SMAD1 [PMID 11752591, 17719560].
Found in complexes with one another: MAML2, SMAD1 [PMID 11752591, 17719560].
Found in complexes with one another: MAML3, SMAD1 [PMID 11752591, 17719560].
Found in complexes with one another: CREBBP, SMAD2 [PMID 11752591, 16751102, 17283070, 17719560].
Found in complexes with one another: MAML1, SMAD2 [PMID 11752591, 17719560].
Found in complexes with one another: MAML2, SMAD2 [PMID 11752591, 17719560].
Found in complexes with one another: MAML3, SMAD2 [PMID 11752591, 17719560].
Found in complexes with one another: SMAD2, SMARCA4 [PMID 11752591, 16751102, 17719560].
Found in complexes with one another: SMAD2, WT1 [PMID 11752591, 17719560].
Found in complexes with one another: CREBBP, SMAD3 [PMID 11752591, 16751102, 17283070, 17719560].
Found in complexes with one another: EP300, SMAD3 [PMID 11752591, 14691252, 17719560].
Found in complexes with one another: MAML2, SMAD3 [PMID 11752591, 17719560].
Found in complexes with one another: MAML3, SMAD3 [PMID 11752591, 17719560].
Found in complexes with one another: SMAD3, SMARCA4 [PMID 11752591, 16751102, 17719560].
Found in complexes with one another: SMAD3, WT1 [PMID 11752591, 17719560].
Found in complexes with one another: CREBBP, SMAD5 [PMID 11752591, 17719560].
Found in complexes with one another: EP300, SMAD5 [PMID 11752591, 17719560].
Found in complexes with one another: MAML1, SMAD5 [PMID 11752591, 17719560].
Found in complexes with one another: MAML3, SMAD5 [PMID 11752591, 17719560].
Found in complexes with one another: SMAD5, SMARCA4 [PMID 11752591, 17719560].
Found in complexes with one another: SMAD5, WT1 [PMID 11752591, 17719560].
Found in complexes with one another: CREBBP, SMAD9 [PMID 11752591, 17719560].
Found in complexes with one another: EP300, SMAD9 [PMID 11752591, 17719560].
Found in complexes with one another: MAML1, SMAD9 [PMID 11752591, 17719560].
Found in complexes with one another: MAML2, SMAD9 [PMID 11752591, 17719560].
Found in complexes with one another: SMAD9, SMARCA4 [PMID 11752591, 17719560].
Found in complexes with one another: SMAD9, WT1 [PMID 11752591, 17719560].

Genes (34): BMP10, BMP15, BMP2, BMP3, BMP4, BMP5, BMP6, BMP7, BMP8B, BMPR1A, BMPR1B, BMPR2, CREBBP, EP300, GDF10, GDF11, GDF2, GDF3, GDF5, GDF6, GDF7, GDF9, MAML1, MAML2, MAML3, MSTN, SMAD1, SMAD2, SMAD3, SMAD4, SMAD5, SMAD9, SMARCA4, WT1

Pathway: BMP signaling pathway ( BMP signaling in Drosophila )